DOK1: pathway-derived functional interactions
Reactome functional interaction network. Organism: Homo sapiens.

- DOK1 acts on [activation, same complex, shared input] NCK1, RASA1.
- DOK1 acts on [activation] CSK, MAPK8.
- DOK1 inhibits (-) [activation, inhibition] SHC1.
- DOK1 inhibits (-) [inhibition] RAF1.
- DOK1 inhibits (-) and is acted on by [activation, inhibition] GRB2, SOS1.
- DOK1 is acted on by [activation, inhibition] HRAS.
- DOK1 is acted on by [activation, same complex, shared input] FCGR2B, LYN.
- DOK1 is acted on by [activation] BLK, CD79A, CD79B, DUSP1, FGR, FYN, HCK, KIT, KITLG, LCK, PDGFB, PDGFRB, PTPN1, SRC, YES1.
- DOK1 is functionally linked, without direction, to [activation, inhibition] INS, INSR.
- DOK1 is functionally linked, without direction, to [same complex, same reaction, shared input] GDNF, GFRA1, RET.
- DOK1 is functionally linked, without direction, to [same complex, shared input] ARTN, FCER1A, FCER1G, GFRA2, GFRA3, GFRA4, INPP5D, MS4A2, NRTN, PSPN, PTK6, TEC.
- DOK1 is inhibited by (-) [inhibition] GRB10.